Reaction: Red-FADH2-Flavoproteins (MNXM1105764) + NAD(P) (MNXM137) = Ox-FAD-Flavoproteins (MNXM1105938) + NAD(P)H (MNXM162231)
Not balanced or not checked.
Compounds:
- Red-FADH2-Flavoproteins (MNXM1105764; seedM:cpd28055)
- NAD(P) (MNXM137; metacycM:NAD-P-OR-NOP), C21H25N7O14P2*, charge -1, SMILES [*]O[C@@H]1[C@H](O)[C@@H](COP(=O)([O-])OP(=O)([O-])OC[C@H]2O[C@@H]([N+]3=CC=CC(C(N)=O)=C3)[C@H](O)[C@@H]2O)O[C@H]1N1C=NC2=C(N)N=CN=C21
- Ox-FAD-Flavoproteins (MNXM1105938; seedM:cpd27730)
- NAD(P)H (MNXM162231; metacycM:NADH-P-OR-NOP), C21H26N7O14P2*, charge -2, SMILES [*]O[C@@H]1[C@H](O)[C@@H](COP(=O)([O-])OP(=O)([O-])OC[C@H]2O[C@@H](N3C=CCC(C(N)=O)=C3)[C@H](O)[C@@H]2O)O[C@H]1N1C=NC2=C1N=CN=C2N

The same reaction in each source database:
- ModelSEED: NADH-P-OR-NOP + Ox-FAD-Flavoproteins = H+ + NAD-P-OR-NOP + Red-FADH2-Flavoproteins

Names: FAD-RED-RXN.c

Source identifiers: ModelSEED rxn19688
MetaNetX MNXR191431
